Pathway: succinyl-CoA degradation
Organism: Homo sapiens (Human)

Class: Ketone metabolism

Sub-pathway: acetoacetyl-CoA from succinyl-CoA
Step 1 of 1: Succinyl-CoA:3-ketoacid coenzyme A transferase 1, mitochondrial, gene OXCT1, UniProt P55809, EC 2.8.3.5
  a 3-oxo acid + succinyl-CoA => a 3-oxoacyl-CoA + succinate [RHEA:24564] PMID:10964512
  acetoacetate + succinyl-CoA => acetoacetyl-CoA + succinate [RHEA:25480] PMID:10964512
  Location: Mitochondrion
  Evidence for the pathway: curator inference (PMID:10964512)
Step 1 of 1: Succinyl-CoA:3-ketoacid coenzyme A transferase 2, mitochondrial, gene OXCT2, UniProt Q9BYC2, EC 2.8.3.5
  a 3-oxo acid + succinyl-CoA = a 3-oxoacyl-CoA + succinate [RHEA:24564]
  Location: Mitochondrion
